beta-seco-amyrin synthase
Rhea reaction RHEA:31879

Enzyme classification: EC 5.4.99.54, beta-seco-amyrin synthase
Equation: (S)-2,3-epoxysqualene = beta-seco-amyrin
Left side:
- (S)-2,3-epoxysqualene: CHEBI:15441; formula C30H50O, charge 0; SMILES CC(C)=CCC/C(C)=C/CC/C(C)=C/CC/C=C(\C)CC/C=C(\C)CC[C@@H]1OC1(C)C
Right side:
- beta-seco-amyrin [β-seco-amyrin]: CHEBI:63466; formula C30H50O, charge 0; SMILES CC1=CC[C@H]2C(C)(C)[C@@H](O)CC[C@]2(C)[C@H]1CCC1=C(C)CC[C@@]2(C)CCC(C)(C)C[C@@H]12
Reaction SMILES (left to right): CC(C)=CCC/C(C)=C/CC/C(C)=C/CC/C=C(\C)CC/C=C(\C)CC[C@@H]1OC1(C)C>>[H][C@@]12CC(C)(C)CC[C@]1(C)CC/C(C)=C\2CC[C@@]1([H])/C(C)=C\C[C@@]2([H])C(C)(C)[C@@H](O)CC[C@]12C
Status: approved, chemically balanced.
Cross-references: KEGG R09914; MetaCyc RXN-12846

Enzymes curated in Swiss-Prot (1 proteins, 1 organisms):
- Arabidopsis thaliana (Mouse-ear cress): PEN6, Seco-amyrin synthase (Q9SYN1; experimental; PMID:17263431)

Literature: PMID:17263431
